Organism: Mycolicibacterium paratuberculosis (strain ATCC BAA-968 / K-10) (Mycobacterium paratuberculosis)

Sub-pathway: pyridoxal 5'-phosphate from pyridoxamine 5'-phosphate
Step 1 of 1: Pyridoxine/pyridoxamine 5'-phosphate oxidase, gene pdxH (MAP_0828), UniProt Q742K7, EC 1.4.3.5
  pyridoxamine 5'-phosphate + O2 + H2O = pyridoxal 5'-phosphate + H2O2 + NH4(+) [RHEA:15817]
  pyridoxine 5'-phosphate + O2 = pyridoxal 5'-phosphate + H2O2 [RHEA:15149]
  Cofactors: FMN
  Function: Catalyzes the oxidation of either pyridoxine 5'-phosphate (PNP) or pyridoxamine 5'-phosphate (PMP) into pyridoxal 5'-phosphate (PLP).
  Evidence for the pathway: by sequence model

Sub-pathway: pyridoxal 5'-phosphate from pyridoxine 5'-phosphate
Step 1 of 1: Pyridoxine/pyridoxamine 5'-phosphate oxidase, gene pdxH (MAP_0828), UniProt Q742K7, EC 1.4.3.5
  pyridoxamine 5'-phosphate + O2 + H2O = pyridoxal 5'-phosphate + H2O2 + NH4(+) [RHEA:15817]
  pyridoxine 5'-phosphate + O2 = pyridoxal 5'-phosphate + H2O2 [RHEA:15149]
  Cofactors: FMN
  Function: Catalyzes the oxidation of either pyridoxine 5'-phosphate (PNP) or pyridoxamine 5'-phosphate (PMP) into pyridoxal 5'-phosphate (PLP).
  Evidence for the pathway: by sequence model

Pathway: pyridoxal 5'-phosphate salvage (cofactor metabolism) in Mycolicibacterium paratuberculosis (strain ATCC BAA-968 / K-10) (Mycobacterium paratuberculosis).
